# URB1
Organism: Homo sapiens

Complexes listed under this subunit:
- HT_SC_Cluster82: URB1, P2RY11, PPAN x2 [Compleat]
- Npa2p-containing subcomplex: URB1, DDX51 [Compleat; PMID 17145778]